Relations of Homo sapiens UBE2J2 in Comparative Toxicogenomics Database, through Pathway Commons
Gene-to-gene relations here were derived automatically, often by joining two papers through a shared chemical. They need not mean that one gene acts on the other.

UBE2J2 has its state changed by ABCB1 [PMID 25728017, 28903495]; ALAD [PMID 16341691, 19515364, 20510440, 28903495, 30025905, 30081045]; ALDH2 [PMID 28212632, 28903495]; BACH1 [PMID 28903495, 36096218]; GCLM [PMID 25728017, 28903495]; GSTT1 [PMID 25728017, 28903495]; HECTD4 [PMID 28212632, 28903495]; MT2A [PMID 22005883, 28903495]; MYL2 [PMID 28212632, 28903495]; SLC11A2 [PMID 25483413, 28903495]; SLC4A7 [PMID 17687451, 28903495]; STIM1 [PMID 24953315, 28903495]; TRPC1 [PMID 24953315, 28903495]; VDR [PMID 19515364, 20692022, 23433214, 28903495].
UBE2J2 is affected by 2,3,7,8-tetrachlorodibenzodioxine [PMID 21570461, 22574217]; Arsenic [PMID 25304211]; MeIQx [PMID 20816883]; N(alpha)-methyl-L-tryptophan [PMID 31054353]; aflatoxin B1 [PMID 28458013]; aristolochic acid A [PMID 33212167]; benzo[a]pyrene [PMID 27901495]; butanal [PMID 26079696]; cadmium atom [PMID 35301059]; copper(II) sulfate [PMID 19549813]; gallic acid [PMID 34408198]; irinotecan [PMID 18927307]; lead(0) [PMID 28903495]; ozone [PMID 35430440]; valproic acid [PMID 29154799].